rubrofusarin B (cpd38735) in ModelSEED biochemistry

formula C16H13O5, charge -1; SMILES COc1cc(OC)c2c([O-])c3c(=O)cc(C)oc3cc2c1; InChIKey HFPQKJMLIONCGP-UHFFFAOYSA-M

Synonyms: 6,8-dimethoxy-2-methyl-4-oxo-4H-benzo[g]chromen-5-olate; 6,8-dimethoxy-2-methyl-4-oxo-4H-naphtho[2,3-b]pyran-5-olate

ChEBI 145920

Consumed in:
- NADPH + O2 + H+ + 2 rubrofusarin B => 2 H2O + NADP + nigerone (rxn55331)
- NADPH + O2 + H+ + 2 rubrofusarin B => 2 H2O + NADP + aurasperone A (rxn55332)